3-chlorotoluene degradation I (MetaCyc pathway; reactions matched in BKMS-react)

1. 5-chloro-3-methylbenzene dihydrodiol + NAD+ = 5-chloro-3-methylcatechol + NADH + H+
   enzyme: chlorobenzene dihydrodiol dehydrogenase (EC 1.3.1.119)
   note: natural substrates
   ids: MetaCyc RXN-9907; BRENDA BS444812
2. 3-chlorotoluene + dioxygen + NADH + H+ = (1R,2S)-5-chloro-3-methylcyclohexa-3,5-diene-1,2-diol + NAD+
   enzyme: chlorobenzene dioxygenase (EC 1.14.12.26)
   note: natural substrates
   ids: MetaCyc RXN-9906
Gene names in square brackets are Swiss-Prot proteins with that EC number.